Cu2+ (cpd00058) in ModelSEED biochemistry

formula Cu, charge 2, mass 63.0; SMILES [Cu+2]; InChIKey JPVYNHNXODAKFH-UHFFFAOYSA-N

Synonyms: COPPER (II) ION; Ci(II); Copper2; Cu(2+); Cu(II); Cu++; Cu+2; CuII

MetaCyc CU+2; ChEBI 29036; BiGG cu2

Formed in:
- Cu2+ [outside] <=> Cu2+ [inside] (rxn05212)
- H2O [inside] + ATP [inside] + Cu2+ [inside] => ADP [inside] + Phosphate [inside] + Cu2+ [outside] + H+ [inside] (rxn05528, EC 3.6.3.-, 3.6.3.4)
- Cu2+ [inside] + H+ [outside] <=> Cu2+ [outside] + H+ [inside] (rxn08275)
- H2O [inside] + ATP [inside] + Cu2+ [outside] => ADP [inside] + Phosphate [inside] + Cu2+ [inside] + H+ [inside] (rxn10481)
- O2 + 4 H+ + 4 Cu(I) => 2 H2O + 4 Cu2+ (rxn26035, EC 1.16.3.-)
- O2 + 4 H+ + 4 Copper +1 <=> 2 H2O + 4 Cu2+ (rxn30472)
- H2O [inside] + ATP [inside] + Cu2+ [inside] => ADP [inside] + Phosphate [inside] + Cu2+ [outside] + H+ [outside] (rxn38723)
- H2O [outside] + ATP [outside] + Cu2+ [outside] => ADP [outside] + Phosphate [outside] + Cu2+ [inside] + H+ [outside] (rxn47783, EC 7.2.2.g)
- Cu2+ [inside] + H+ [inside] <=> Cu2+ [outside] + H+ [outside] (rxn49840)
- 2 H+ [inside] + Ascorbate radical [inside] + Cu(I) [outside] => Cu2+ [outside] + L-Ascorbate [inside] (rxn56135)
Consumed in:
- NADH + Cu2+ => NAD + H+ + Cu(I) (rxn20675, EC 1.16.1.-)
- NADH + 2 Cu2+ => NAD + H+ + 2 Cu(I) (rxn44624, EC 1.16.1.-)
- NADPH + 2 Cu2+ => NADP + H+ + 2 Cu(I) (rxn57322)
- Cu2+ + Phytate <=> CuII-phytate (rxn59376)
- 4 NADH + O2 + 4 Cu2+ => 2 H2O + 4 NAD + 4 Cu(I) (rxn60546)